Wingless pathway

Organism: Drosophila melanogaster
Source: Reactome R-DME-209412; GO: Wnt signaling pathway (GO:0016055)

Part of: Drosophila signaling pathways
Contains the pathways:
- WG ligand bound to FZ receptors
- WG ligand not bound to FZ receptors

The canonical Wingless signalling pathway consists of two main branches. One of these is active when Wingless (WG) ligand is bound to Frizzled (FZ/FZ2) receptors and the other is active when there is no binding. The default pathway is with no WG ligand bound to the FZ/FZ2 receptor. Armadillo (ARM) is sequestered to the 'destruction complex', is phosphorylated and ubiquitinated, and then degraded by the proteasome. The ARM concentration in the cytoplasm is depleted so there is no complex formed with Pangolin (PAN) in the nucleus and gene transcription is inactivated. However, when WG binds with FZ/FZ2, a plasma membrane receptor complex with Arrow (ARR) is formed. ARR is in turn phosphorylated by the membrane-anchored kinase Gish (GISH) and membrane localised Shaggy (SGG). The molecules Dishevelled (DSH) and Axin (AXN) are recruited to ARR and FZ/FZ2 respectively, the former along with its interaction partners in the 'destruction complex'. The binding of DSH to AXN, deactivates SGG and leads to the degradation of AXN. This, along with dephosphorylation of the 'destruction complex' leads to the release of ARM and the disassembly of the 'destruction complex'. The levels of cytoplasmic AXN drop and ARM increase with the result that sufficient ARM transports from the cytoplasm to the nucleus to form a complex with PAN which leads to transcriptional activation.
PMID: 15473860, 15041171, 16713950, 16520547, 14551908, 15641015

Genes (sub-pathways included) (62): Apc, Apc2, Axn, CkIalpha, Cul1, Pp2A-29B, Prosalpha1, Prosalpha2, Prosalpha4, Prosalpha5, Prosalpha6, Prosalpha7, Prosbeta1, Prosbeta2, Prosbeta3, Prosbeta4, Prosbeta5, Prosbeta6, Prosbeta7, Roc1a, RpL40, RpS27A, Rpn1, Rpn10, Rpn11, Rpn12, Rpn2, Rpn3, Rpn5, Rpn6, Rpn7, Rpn8, Rpn9, Rpt1, Rpt2, Rpt3, Rpt4, Rpt5, Rpt6, Sem1, SkpA, Ubi-p63E, Uch-L5, Usp14, arm, arr, dco, dsh, eff, fz, fz2, gish, gro, lgs, mnd, mts, pan, pygo, sgg, slmb, tws, wg